Acetylcholine
Mus musculus, Comparative Toxicogenomics Database, MeSH D000109

Acetylcholine results in increased activity of protein:
- Chrm3 (PMID 15964566)

Interactions in context:
- ACHE gene mutant form results in increased abundance of Acetylcholine (PMID 19818744)
- ADCY5 protein results in increased susceptibility to Acetylcholine (PMID 12869393)
- ADRA2B protein affects the susceptibility to [Phenylephrine co-treated with Acetylcholine] (PMID 16815979)
- AGT protein modified form results in decreased susceptibility to Acetylcholine (PMID 21289285, 22753205)
- AGT protein results in decreased susceptibility to Acetylcholine (PMID 18174886)
- ATOX1 protein inhibits the reaction [AGT protein modified form results in decreased susceptibility to Acetylcholine] (PMID 22753205)
- ATP7A mutant form inhibits the reaction [AGT protein results in increased susceptibility to Acetylcholine] (PMID 18768397)
- SB 203580 inhibits the reaction [AGT protein modified form results in decreased susceptibility to Acetylcholine] (PMID 21289285)
- tempol inhibits the reaction [ATP7A mutant form inhibits the reaction [AGT protein results in increased susceptibility to Acetylcholine]] (PMID 18768397)
- tempol promotes the reaction [ATOX1 protein inhibits the reaction [AGT protein modified form results in decreased susceptibility to Acetylcholine]] (PMID 22753205)
- [ALOX15 protein affects the metabolism of Arachidonic Acid] which affects the susceptibility to Acetylcholine (PMID 21193584)
- APOE gene mutant form results in decreased susceptibility to Acetylcholine (PMID 11397713)
- APOE protein affects the susceptibility to Acetylcholine (PMID 17899169)
- APP protein results in decreased secretion of Acetylcholine (PMID 16122837)
- [IL1B protein co-treated with APP protein] results in increased secretion of Acetylcholine (PMID 16122837)
- IL1B protein inhibits the reaction [APP protein results in decreased secretion of Acetylcholine] (PMID 16122837)
- ASS1 protein results in increased susceptibility to Acetylcholine (PMID 25033204)
- ATOX1 protein results in increased susceptibility to Acetylcholine (PMID 22753205)
- Sodium, Dietary affects the reaction [CAV1 protein affects the susceptibility to Acetylcholine] (PMID 18178722)
- CHRM3 protein results in increased susceptibility to Acetylcholine (PMID 15964566, 19407017)
- CHRM5 protein affects the susceptibility to Acetylcholine (PMID 14607263)
- CHRM5 protein mutant form results in decreased susceptibility to Acetylcholine (PMID 14607263)
- CHRNA4 protein mutant form results in increased susceptibility to Acetylcholine (PMID 16339034)
- Acetylcholine promotes the reaction [baicalin inhibits the reaction [Cadmium Chloride results in increased expression of COL4A1 protein]] (PMID 38241915)
- CYBB gene mutant form inhibits the reaction [Nitroglycerin results in decreased susceptibility to Acetylcholine] (PMID 18522491)
- EPO protein inhibits the reaction [GCH1 gene mutant form results in decreased susceptibility to Acetylcholine] (PMID 25490417)
- EPO protein results in increased susceptibility to Acetylcholine (PMID 25490417)
- ESR1 protein affects the susceptibility to [Lipopolysaccharides co-treated with Acetylcholine] (PMID 17158209)
- ESR1 protein affects the susceptibility to [Lipopolysaccharides co-treated with Phenylephrine co-treated with Acetylcholine] (PMID 17158209)
- FBN1 protein affects the susceptibility to [Acetylcholine co-treated with Indomethacin] (PMID 17641673)
- FKBP1B gene mutant form inhibits the reaction [Acetylcholine affects the localization of and affects the abundance of Calcium] (PMID 17261647)
- Ryanodine inhibits the reaction [FKBP1B gene mutant form inhibits the reaction [Acetylcholine affects the localization of and affects the abundance of Calcium]] (PMID 17261647)
- GCH1 gene mutant form results in decreased susceptibility to Acetylcholine (PMID 25490417)
- GPX1 gene mutant form results in decreased susceptibility to Acetylcholine (PMID 24296279)
- IL1B protein results in increased secretion of Acetylcholine (PMID 16122837)
- IL5RA protein affects the susceptibility to Acetylcholine (PMID 10848907)
- KCNJ5 protein affects the susceptibility to Acetylcholine (PMID 26831068)
- acetovanillone inhibits the reaction [LEPR gene mutant form results in decreased susceptibility to Acetylcholine] (PMID 19478208)
- LEPR gene mutant form results in decreased susceptibility to Acetylcholine (PMID 19478208)
- Resveratrol inhibits the reaction [LEPR gene mutant form results in decreased susceptibility to Acetylcholine] (PMID 19478208)
- tempol inhibits the reaction [LEPR gene mutant form results in decreased susceptibility to Acetylcholine] (PMID 19478208)
- TNF gene mutant form affects the reaction [LEPR gene mutant form results in decreased susceptibility to Acetylcholine] (PMID 19478208)
- MMP9 protein affects the susceptibility to Acetylcholine (PMID 16979597)
- NCF1 gene mutant form inhibits the reaction [Nitroglycerin results in decreased susceptibility to Acetylcholine] (PMID 18522491)
- NOS2 protein affects the susceptibility to [Phenylephrine co-treated with Acetylcholine] (PMID 11498454)
- NOS3 protein affects the susceptibility to Acetylcholine (PMID 17403420)
- NOS3 protein results in increased susceptibility to Acetylcholine (PMID 15381055)
- NOX5 protein affects the susceptibility to Acetylcholine (PMID 18556569)
- Acetylcholine inhibits the reaction [[Aluminum Chloride results in increased abundance of Aluminum] which results in increased expression of PINK1 protein] (PMID 34547296)
- PKD1 protein affects the susceptibility to Acetylcholine (PMID 18679710)
- Acetylcholine inhibits the reaction [[Aluminum Chloride results in increased abundance of Aluminum] which results in increased expression of PRKN protein] (PMID 34547296)
- SENP2 protein affects the localization of Acetylcholine (PMID 34509475)
- SLC17A8 protein affects the secretion of Acetylcholine (PMID 18278042)
- catalase-polyethylene glycol affects the reaction [SOD2 protein affects the susceptibility to Acetylcholine] (PMID 20304815)
- Indomethacin affects the reaction [SOD2 protein affects the susceptibility to Acetylcholine] (PMID 20304815)
- SOD2 protein affects the susceptibility to Acetylcholine (PMID 20304815)
- tempol affects the reaction [SOD2 protein affects the susceptibility to Acetylcholine] (PMID 20304815)
- valerylsalicylate affects the reaction [SOD2 protein affects the susceptibility to Acetylcholine] (PMID 20304815)
- Acetylcholine inhibits the reaction [[Aluminum Chloride results in increased abundance of Aluminum] which results in decreased expression of SQSTM1 protein] (PMID 34547296)
- THRB protein affects the susceptibility to Acetylcholine (PMID 17461985)
- VIM protein affects the susceptibility to [Acetylcholine co-treated with Cyclic GMP co-treated with Indomethacin] (PMID 11588525)
- VIM protein affects the susceptibility to [Acetylcholine co-treated with Indomethacin] (PMID 11588525)

Effects on cell and tissue processes:
- Corticosterone inhibits the reaction [[Isoflurophate results in decreased acetylcholine catabolic process] which results in increased abundance of Acetylcholine], in Corpus Striatum (PMID 29846716)
- [Corticosterone results in increased acetylcholine catabolic process] which results in decreased abundance of Acetylcholine, in Hippocampus (PMID 29846716)
- [Isoflurophate results in decreased acetylcholine catabolic process] which results in increased abundance of Acetylcholine, in Corpus Striatum (PMID 29846716)
- [Isoflurophate results in decreased acetylcholine catabolic process] which results in increased abundance of Acetylcholine, in Cerebral Cortex (PMID 29846716)
- [O,O-diethyl O-3,5,6-trichloro-2-pyridyl phosphate results in decreased acetylcholine catabolic process] which results in increased abundance of Acetylcholine, in Corpus Striatum (PMID 29846716)
- [O,O-diethyl O-3,5,6-trichloro-2-pyridyl phosphate results in decreased acetylcholine catabolic process] which results in increased abundance of Acetylcholine, in Hippocampus (PMID 29846716)
- [Physostigmine results in decreased acetylcholine catabolic process] which results in increased abundance of Acetylcholine, in Corpus Striatum (PMID 29846716)
- [Physostigmine results in decreased acetylcholine catabolic process] which results in increased abundance of Acetylcholine, in Hippocampus (PMID 29846716)
- [Physostigmine results in decreased acetylcholine catabolic process] which results in increased abundance of Acetylcholine, in Cerebral Cortex (PMID 29846716)
- [[Glucose co-treated with imeglimin] affects acetylcholine metabolic process] which results in decreased abundance of Acetylcholine, in Islets of Langerhans (PMID 40638403)
- [Lipopolysaccharides affects acetylcholine metabolic process] which results in decreased abundance of Acetylcholine, in Hippocampus (PMID 37815058)
- palmatine inhibits the reaction [[Lipopolysaccharides affects acetylcholine metabolic process] which results in decreased abundance of Acetylcholine], in Hippocampus (PMID 37815058)
- [Podophyllotoxin affects acetylcholine metabolic process] which results in decreased abundance of Acetylcholine, in Heart (PMID 39706312)
- Acetylcholine results in increased calcium-mediated signaling, in Myoblasts, Cell Line (PMID 18172213)
- Tetrachlorodibenzodioxin inhibits the reaction [Acetylcholine results in increased calcium-mediated signaling], in Myoblasts, Cell Line (PMID 18172213)
- Acetylcholine promotes the reaction [methylmercuric chloride results in increased cell death], in Cerebral Cortex, Neurons, Cells, Cultured (PMID 30075218)
- Acetylcholine results in increased negative regulation of cell population proliferation, in Hippocampus, Cell Line (PMID 32651842)
- Atropine inhibits the reaction [Acetylcholine results in increased negative regulation of cell population proliferation], in Hippocampus, Cell Line (PMID 32651842)
- Acetylcholine results in increased negative regulation of vasoconstriction, in Aorta (PMID 11397713, 23152114, 27678262)
- AGT protein modified form inhibits the reaction [Acetylcholine results in increased negative regulation of vasoconstriction], in Aorta (PMID 27678262)
- APOE gene mutant form inhibits the reaction [Acetylcholine results in increased negative regulation of vasoconstriction], in Aorta (PMID 11397713)
- manganese(III)-tetrakis(4-benzoic acid)porphyrin inhibits the reaction [APOE gene mutant form inhibits the reaction [Acetylcholine results in increased negative regulation of vasoconstriction]], in Aorta (PMID 11397713)
- Nitric Oxide deficiency inhibits the reaction [Acetylcholine results in increased negative regulation of vasoconstriction], in Aorta (PMID 11397713, 23152114)
- Acetylcholine inhibits the reaction [Potassium inhibits the reaction [Phenylephrine results in increased positive regulation of artery smooth muscle contraction]], in Mesenteric Artery, Superior (PMID 34271065)
- Acetylcholine results in increased positive regulation of cytosolic calcium ion concentration, in Neurons, Hybrid Cells (PMID 28774849)
- Acetylcholine results in increased positive regulation of release of sequestered calcium ion into cytosol, in Neural Stem Cells, Cells, Cultured (PMID 24990931)
- 2-butenal promotes the reaction [Acetylcholine inhibits the reaction [Phenylephrine results in increased positive regulation of vasoconstriction]], in Aorta, Thoracic (PMID 32634517)
- 4-(4-(3-adamantan-1-ylureido)cyclohexyloxy)benzoic acid inhibits the reaction [Dietary Fats inhibits the reaction [Acetylcholine inhibits the reaction [Serotonin results in increased positive regulation of vasoconstriction]]], in Coronary Vessels (PMID 25724490)
- Acetylcholine inhibits the reaction [Phenylephrine results in increased positive regulation of vasoconstriction], in Kidney Glomerulus, Arterioles (PMID 21832210)
- Acetylcholine inhibits the reaction [Phenylephrine results in increased positive regulation of vasoconstriction], in Aorta (PMID 27568862, 28569748)
- Acetylcholine inhibits the reaction [Phenylephrine results in increased positive regulation of vasoconstriction], in Aorta, Thoracic (PMID 27107694, 32634517)
- Acetylcholine inhibits the reaction [[Potassium Chloride co-treated with Norepinephrine] results in increased positive regulation of vasoconstriction], in Aorta (PMID 31158416)
- Acetylcholine inhibits the reaction [Serotonin results in increased positive regulation of vasoconstriction], in Coronary Vessels (PMID 25724490)
- coagulin-L inhibits the reaction [Lipopolysaccharides inhibits the reaction [Acetylcholine inhibits the reaction [Phenylephrine results in increased positive regulation of vasoconstriction]]], in Aorta (PMID 27568862)
- Dexamethasone inhibits the reaction [Lipopolysaccharides inhibits the reaction [Acetylcholine inhibits the reaction [Phenylephrine results in increased positive regulation of vasoconstriction]]], in Aorta (PMID 27568862)
- Dietary Fats inhibits the reaction [Acetylcholine inhibits the reaction [Phenylephrine results in increased positive regulation of vasoconstriction]], in Aorta, Thoracic (PMID 27107694)
- Dietary Fats inhibits the reaction [Acetylcholine inhibits the reaction [Serotonin results in increased positive regulation of vasoconstriction]], in Coronary Vessels (PMID 25724490)
- Doxorubicin inhibits the reaction [Acetylcholine inhibits the reaction [[Potassium Chloride co-treated with Norepinephrine] results in increased positive regulation of vasoconstriction]], in Aorta (PMID 31158416)
- EPHX2 gene mutant form inhibits the reaction [Streptozocin inhibits the reaction [Acetylcholine inhibits the reaction [Phenylephrine results in increased positive regulation of vasoconstriction]]], in Kidney Glomerulus, Arterioles (PMID 21832210)
- geraniol inhibits the reaction [Dietary Fats inhibits the reaction [Acetylcholine inhibits the reaction [Phenylephrine results in increased positive regulation of vasoconstriction]]], in Aorta, Thoracic (PMID 27107694)
- [Indomethacin co-treated with Nitric Oxide deficiency] inhibits the reaction [Acetylcholine inhibits the reaction [Phenylephrine results in increased positive regulation of vasoconstriction]], in Kidney Glomerulus, Arterioles (PMID 21832210)
- [Indomethacin co-treated with Nitric Oxide deficiency] promotes the reaction [Streptozocin inhibits the reaction [Acetylcholine inhibits the reaction [Phenylephrine results in increased positive regulation of vasoconstriction]]], in Kidney Glomerulus, Arterioles (PMID 21832210)
- Lipopolysaccharides inhibits the reaction [Acetylcholine inhibits the reaction [Phenylephrine results in increased positive regulation of vasoconstriction]], in Aorta (PMID 27568862)
- NG-Nitroarginine Methyl Ester inhibits the reaction [Acetylcholine inhibits the reaction [Phenylephrine results in increased positive regulation of vasoconstriction]], in Aorta, Thoracic (PMID 32634517)
- N-methylsulfonyl-6-(2-propargyloxyphenyl)hexanamide inhibits the reaction [Acetylcholine inhibits the reaction [Serotonin results in increased positive regulation of vasoconstriction]], in Coronary Vessels (PMID 25724490)
- SENP1 gene mutant form promotes the reaction [Acetylcholine inhibits the reaction [Phenylephrine results in increased positive regulation of vasoconstriction]], in Aorta (PMID 28569748)
- Streptozocin inhibits the reaction [Acetylcholine inhibits the reaction [Phenylephrine results in increased positive regulation of vasoconstriction]], in Kidney Glomerulus, Arterioles (PMID 21832210)
- TRPA1 gene mutant form inhibits the reaction [2-butenal promotes the reaction [Acetylcholine inhibits the reaction [Phenylephrine results in increased positive regulation of vasoconstriction]]], in Aorta, Thoracic (PMID 32634517)
- Acetylcholine results in decreased regulation of blood pressure, in Blood Vessels (PMID 8341030)
- Acetylcholine results in decreased regulation of heart rate, in Heart (PMID 8341030)
- [Dietary Fats affects regulation of lipid metabolic process] which results in increased abundance of Acetylcholine, in Colon, Epithelium (PMID 29346762)
- Acetylcholine affects relaxation of vascular associated smooth muscle, in Mesenteric Arteries (PMID 22467300)
- Acetylcholine affects relaxation of vascular associated smooth muscle, in Aorta, Abdominal (PMID 22467300)
- Acetylcholine results in increased relaxation of vascular associated smooth muscle, in Aorta (PMID 25201890)
- [GPX1 gene mutant form results in decreased susceptibility to Acetylcholine] which results in decreased relaxation of vascular associated smooth muscle, in Aorta, Cells, Cultured (PMID 24296279)
- Masoprocol inhibits the reaction [Acetylcholine affects relaxation of vascular associated smooth muscle], in Arteries (PMID 22467300)
- sepiapterin inhibits the reaction [[GPX1 gene mutant form results in decreased susceptibility to Acetylcholine] which results in decreased relaxation of vascular associated smooth muscle], in Aorta, Cells, Cultured (PMID 24296279)
- VDR protein promotes the reaction [Acetylcholine results in increased relaxation of vascular associated smooth muscle], in Aorta (PMID 25201890)
- [[2-butenal co-treated with NG-Nitroarginine Methyl Ester] results in increased response to chemical] which results in increased susceptibility to Acetylcholine, in Aorta, Thoracic (PMID 32634517)
- Acetylcholine results in increased store-operated calcium entry, in Neural Stem Cells, Cells, Cultured (PMID 24990931)
- Atropine inhibits the reaction [Acetylcholine results in increased store-operated calcium entry], in Neural Stem Cells, Cells, Cultured (PMID 24990931)
- Lanthanum inhibits the reaction [Acetylcholine results in increased store-operated calcium entry], in Neural Stem Cells, Cells, Cultured (PMID 24990931)
- Acetylcholine inhibits the reaction [Phenylephrine results in increased vasoconstriction], in Aorta (PMID 39793866)
- Acetylcholine inhibits the reaction [Phenylephrine results in increased vasoconstriction], in Aorta, Thoracic (PMID 34327871)
- Acetylcholine inhibits the reaction [Phenylephrine results in increased vasoconstriction], in Aorta, Endothelial Cells (PMID 29059224)
- Acetylcholine inhibits the reaction [Phenylephrine results in increased vasoconstriction], in Mesenteric Arteries (PMID 36310694)
- Acetylcholine inhibits the reaction [Phenylephrine results in increased vasoconstriction], in Mesenteric Artery, Superior (PMID 32320793)
- Acetylcholine results in increased vasoconstriction, in Trachea (PMID 23873842)
- bisphenol S promotes the reaction [Acetylcholine inhibits the reaction [Phenylephrine results in increased vasoconstriction]], in Mesenteric Arteries (PMID 36310694)
- NG-Nitroarginine Methyl Ester inhibits the reaction [Acetylcholine inhibits the reaction [Phenylephrine results in increased vasoconstriction]], in Mesenteric Arteries (PMID 36310694)
- NG-Nitroarginine Methyl Ester inhibits the reaction [bisphenol S promotes the reaction [Acetylcholine inhibits the reaction [Phenylephrine results in increased vasoconstriction]]], in Mesenteric Arteries (PMID 36310694)
- Nitroprusside inhibits the reaction [Acetylcholine inhibits the reaction [Phenylephrine results in increased vasoconstriction]], in Aorta, Endothelial Cells (PMID 29059224)
- Quercetin inhibits the reaction [Acetylcholine results in increased vasoconstriction], in Trachea (PMID 23873842)
- Streptozocin inhibits the reaction [Acetylcholine inhibits the reaction [Phenylephrine results in increased vasoconstriction]], in Aorta, Endothelial Cells (PMID 29059224)
- Acetylcholine results in increased vasodilation, in Aorta (PMID 20634294, 22886847, 23194305)
- Acetylcholine results in increased vasodilation, in Mesenteric Arteries (PMID 16148609, 22753205, 23884884)
- Acetylcholine results in increased vasodilation, in Blood Vessels (PMID 18845058, 21479465)
- Acetylcholine results in increased vasodilation, in Endothelium (PMID 12477967)
- Acetylcholine results in increased vasodilation, in Mesenteric Artery, Superior (PMID 35247710)
- Acetylcholine results in increased vasodilation, in Aorta, Mesenteric Arteries (PMID 26422756)
- Acetylcholine results in increased vasodilation, in Lung, Arteries (PMID 36720419)
- AGT protein modified form inhibits the reaction [Acetylcholine results in increased vasodilation], in Mesenteric Arteries (PMID 22753205)
- [Air Pollutants results in increased abundance of Particulate Matter] inhibits the reaction [Acetylcholine results in increased vasodilation], in Mesenteric Artery, Superior (PMID 35247710)
- [ASS1 protein results in increased susceptibility to Acetylcholine] which results in increased vasodilation, in Leg, Arteries (PMID 25033204)
- ATOX1 protein inhibits the reaction [AGT protein modified form inhibits the reaction [Acetylcholine results in increased vasodilation]], in Mesenteric Arteries (PMID 22753205)
- ATOX1 protein promotes the reaction [Acetylcholine results in increased vasodilation], in Mesenteric Arteries (PMID 22753205)
- ATP7A gene mutant form promotes the reaction [Streptozocin inhibits the reaction [Acetylcholine results in increased vasodilation]], in Mesenteric Arteries (PMID 23884884)
- ATP7A protein inhibits the reaction [Streptozocin inhibits the reaction [Acetylcholine results in increased vasodilation]], in Mesenteric Arteries (PMID 23884884)
- bisphenol S promotes the reaction [Acetylcholine results in increased vasodilation], in Aorta (PMID 36310694)
- CYP1A1 protein affects the reaction [Acetylcholine results in increased vasodilation], in Aorta (PMID 20634294)
- EPO protein inhibits the reaction [GCH1 gene mutant form inhibits the reaction [Acetylcholine results in increased vasodilation]], in Aorta (PMID 25490417)
- FeCl tetrakis-2-(triethyleneglycolmonomethylether)pyridylporphyrin inhibits the reaction [Streptozocin inhibits the reaction [Acetylcholine results in increased vasodilation]], in Endothelium (PMID 12477967)
- Fulvestrant inhibits the reaction [bisphenol S promotes the reaction [Acetylcholine results in increased vasodilation]], in Aorta (PMID 36310694)
- GCH1 gene mutant form inhibits the reaction [Acetylcholine results in increased vasodilation], in Aorta (PMID 25490417)
- [GCLM gene mutant form affects the susceptibility to Particulate Matter] affects the reaction [Acetylcholine results in increased vasodilation], in Aorta (PMID 23808636)
- [GCLM gene mutant form affects the susceptibility to Vehicle Emissions] affects the reaction [Acetylcholine results in increased vasodilation], in Aorta (PMID 23808636)
- GJA1 protein affects the reaction [Nicotine inhibits the reaction [Acetylcholine results in increased vasodilation]], in Lung, Arteries (PMID 36720419)
- [GYY 4137 results in increased abundance of Hydrogen Sulfide] inhibits the reaction [Paraquat inhibits the reaction [Acetylcholine results in increased vasodilation]], in Aorta (PMID 26422756)
- [GYY 4137 results in increased abundance of Hydrogen Sulfide] inhibits the reaction [Paraquat inhibits the reaction [Acetylcholine results in increased vasodilation]], in Aorta, Mesenteric Arteries (PMID 26422756)
- IKBKB protein affects the reaction [Particulate Matter inhibits the reaction [Acetylcholine results in increased vasodilation]], in Aorta (PMID 29410383)
- NG-Nitroarginine Methyl Ester inhibits the reaction [Acetylcholine results in increased vasodilation], in Aorta (PMID 36310694)
- NG-Nitroarginine Methyl Ester inhibits the reaction [bisphenol S promotes the reaction [Acetylcholine results in increased vasodilation]], in Aorta (PMID 36310694)
- Nicotine inhibits the reaction [Acetylcholine results in increased vasodilation], in Lung, Arteries (PMID 36720419)
- Paraquat inhibits the reaction [Acetylcholine results in increased vasodilation], in Aorta (PMID 26422756)
- Paraquat inhibits the reaction [Acetylcholine results in increased vasodilation], in Aorta, Mesenteric Arteries (PMID 26422756)
- Particulate Matter inhibits the reaction [Acetylcholine results in increased vasodilation], in Aorta (PMID 29410383, 30963444)
- Ramipril promotes the reaction [Acetylcholine results in increased vasodilation], in Blood Vessels (PMID 18845058)
- SIRT3 protein affects the reaction [[GYY 4137 results in increased abundance of Hydrogen Sulfide] inhibits the reaction [Paraquat inhibits the reaction [Acetylcholine results in increased vasodilation]]], in Aorta (PMID 26422756)
- SIRT3 protein affects the reaction [[GYY 4137 results in increased abundance of Hydrogen Sulfide] inhibits the reaction [Paraquat inhibits the reaction [Acetylcholine results in increased vasodilation]]], in Aorta, Mesenteric Arteries (PMID 26422756)
- SOD3 gene mutant form promotes the reaction [Streptozocin inhibits the reaction [Acetylcholine results in increased vasodilation]], in Mesenteric Arteries (PMID 23884884)
- SOD3 protein inhibits the reaction [Streptozocin inhibits the reaction [Acetylcholine results in increased vasodilation]], in Mesenteric Arteries (PMID 23884884)
- Streptozocin inhibits the reaction [Acetylcholine results in increased vasodilation], in Mesenteric Arteries (PMID 23884884)
- Streptozocin inhibits the reaction [Acetylcholine results in increased vasodilation], in Aorta (PMID 23884884)
- Streptozocin inhibits the reaction [Acetylcholine results in increased vasodilation], in Endothelium (PMID 12477967)
- Telmisartan promotes the reaction [Acetylcholine results in increased vasodilation], in Blood Vessels (PMID 21479465)
- tempol affects the reaction [SIRT3 protein affects the reaction [[GYY 4137 results in increased abundance of Hydrogen Sulfide] inhibits the reaction [Paraquat inhibits the reaction [Acetylcholine results in increased vasodilation]]]], in Aorta (PMID 26422756)
- tempol inhibits the reaction [AGT protein modified form inhibits the reaction [Acetylcholine results in increased vasodilation]], in Mesenteric Arteries (PMID 22753205)
- tempol inhibits the reaction [ATP7A gene mutant form promotes the reaction [Streptozocin inhibits the reaction [Acetylcholine results in increased vasodilation]]], in Mesenteric Arteries (PMID 23884884)
- tempol inhibits the reaction [SOD3 gene mutant form promotes the reaction [Streptozocin inhibits the reaction [Acetylcholine results in increased vasodilation]]], in Mesenteric Arteries (PMID 23884884)
- tempol inhibits the reaction [Streptozocin inhibits the reaction [Acetylcholine results in increased vasodilation]], in Mesenteric Arteries (PMID 23884884)
- tempol promotes the reaction [ATOX1 protein inhibits the reaction [AGT protein modified form inhibits the reaction [Acetylcholine results in increased vasodilation]]], in Mesenteric Arteries (PMID 22753205)
- tempol promotes the reaction [[GYY 4137 results in increased abundance of Hydrogen Sulfide] inhibits the reaction [Paraquat inhibits the reaction [Acetylcholine results in increased vasodilation]]], in Aorta (PMID 26422756)
- Tetrachlorodibenzodioxin inhibits the reaction [Acetylcholine results in increased vasodilation], in Aorta (PMID 20634294)
